Reaction: testosterone monooxygenase (17beta-estradiol-forming)
KEGG reaction R10511

## Equation
Testosterone + 3 Oxygen + 3 [Reduced NADPH---hemoprotein reductase] <=> Estradiol-17beta + Formate + 4 H2O + 3 [Oxidized NADPH---hemoprotein reductase]

## Compounds
* H2O (C00001, H2O)
* Oxygen (C00007, O2)
* Formate (C00058, CH2O2)
* Testosterone (C00535, C19H28O2)
* Estradiol-17beta (C00951, C18H24O2)
* [Reduced NADPH---hemoprotein reductase] (C03024)
* [Oxidized NADPH---hemoprotein reductase] (C03161)

## Substrate-product pairs
* Formate / Testosterone (RC03183)
* Testosterone / Estradiol-17beta (RC03184)

## Enzymes
* aromatase (EC 1.14.14.14)

## Comment
* three-step reaction (see R02501+R04761+R03087)

## Cross-references
* RHEA: 38194
